Module: UDP-D-FucNAc4N biosynthesis, UDP-GlcNAc => UDP-D-FucNAc4N
KEGG module M01037
Class: Pathway modules > Glycan metabolism > Nucleotide sugar biosynthesis

Reaction steps
(1) UDP-N-acetyl-alpha-D-glucosamine => UDP-2-acetamido-4-dehydro-2,6-dideoxyglucose. UDP-N-acetyl-alpha-D-glucosamine <=> UDP-2-acetamido-4-dehydro-2,6-dideoxyglucose + H2O (R10266, EC 4.2.1.135); catalysed by UDP-N-acetylglucosamine 4,6-dehydratase (wbpM, wbgZ, K24300).
(2) UDP-2-acetamido-4-dehydro-2,6-dideoxyglucose => UDP-2-acetamido-4-amino-2,4,6-trideoxy-D-galactose. UDP-2-acetamido-4-dehydro-2,6-dideoxyglucose + L-Glutamate <=> UDP-2-acetamido-4-amino-2,4,6-trideoxy-D-galactose + 2-Oxoglutarate (R13442, EC 2.6.1.-); catalysed by UDP-4-amino-4,6-dideoxy-N-acetyl-beta-L-altrosamine / UDP-2-acetamido-4-dehydro-2,6-dideoxyglucose transaminase (aatB, pat, K25626). Alternatively: UDP-2-acetamido-4-dehydro-2,6-dideoxyglucose <=> UDP-2-acetamido-4-amino-2,4,6-trideoxy-D-galactose (R13087); catalysed by UDP-4-amino-4-deoxy-L-arabinose-oxoglutarate aminotransferase (wbgX, K26217).

Required orthologs, block by block
(1) UDP-N-acetylglucosamine 4,6-dehydratase (wbpM, wbgZ, K24300)
(2) UDP-4-amino-4,6-dideoxy-N-acetyl-beta-L-altrosamine / UDP-2-acetamido-4-dehydro-2,6-dideoxyglucose transaminase (aatB, pat, K25626) or UDP-4-amino-4-deoxy-L-arabinose-oxoglutarate aminotransferase (wbgX, K26217)

Logical definition
K24300 (K25626,K26217)

Organisms with the complete set
72 genomes: Bacteria 72
Including Shigella sonnei Ss046, Plesiomonas shigelloides, Avibacterium volantium, Sorangium sp. So ce836, Brachyspira hyodysenteriae B204, Brachyspira hyodysenteriae JR80

Pathways
O-Antigen nucleotide sugar biosynthesis (map00541)
Metabolic pathways (map01100)
Biosynthesis of nucleotide sugars (map01250)

References
Shepherd JG et al. Comparison of O-antigen gene clusters of Escherichia coli (Shigella) sonnei and Plesiomonas shigelloides O17: sonnei gained its current plasmid-borne O-antigen  genes from P. shigelloides in a recent event. Infect Immun 68:6056-61 (2000) doi:10.1128/IAI.68.10.6056-6061.2000
